A KEGG ortholog group

## Pathways
Oocyte meiosis (map04114)

## Diseases
Premature ovarian failure (H00627)
Spermatogenic failure (H01282)

## Functional classification
KEGG Orthology (KO) > Brite Hierarchies > Protein families: genetic information processing > Chromosome and associated proteins
Chromosome and associated proteins > Eukaryotic type > Meiosis-specific proteins > Cohesin complex and associated proteins

This ortholog is cohesin complex subunit SA-3.
KEGG ortholog K13055
Symbol: STAG3

## Genes in model organisms
Homo sapiens (human): STAG3
Mus musculus (house mouse): Stag3
Rattus norvegicus (rat): Stag3

## References
Revenkova E and Jessberger R. Shaping meiotic prophase chromosomes: cohesins and synaptonemal complex proteins. Chromosoma 115:235-40 (2006) PMID:16518630
Prieto I et al. Mammalian STAG3 is a cohesin specific to sister chromatid arms in meiosis I. Nat Cell Biol 3:761-6 (2001) PMID:11483963
